Pathway figure: Roles of Diacylglycerol Kinase A in Cancer Cell Proliferation and Apoptosis
Paper: The Roles of Diacylglycerol Kinase α in Cancer Cell Proliferation and Apoptosis. Fumio Sakane, et al. Cancers (Basel). 2021 Oct;13(20):5190. PMC8534027, F2
Possible Homo sapiens genes, matched automatically to the figure's text: DGKA, RHOA, MTOR
Possible Mus musculus genes, matched automatically to the figure's text: Dgka, It, Rhoa, Mtor, ras

Caption: Proposed pathways utilized by DGKα in cancer cells and T lymphocytes. In cancer cells, DGKα acts as an antiapoptosis/proproliferation factor via the PKCζ–NF-κB, GGTase I–RhoA(–NF-κB), Raf–MEK–ERK and PDE-4A1–mTOR pathways. As PKCζ, Raf, PDE-4A1, and mTOR are PA-binding proteins and PA activates them, it is likely that PA generated by DGKα mediates the antiapoptosis and proproliferation effects of the enzyme. In T cells, DGKα acts as an immune checkpoint and promotes the nonresponsive state known as clonal anergy through the inactivation of Ras-guanyl nucleotide-releasing protein (RasGRP), which is activated by DG and activates the Ras–MAPK pathway. In addition, DGKα attenuates the PKCθ–NF-κB pathway, which is also important for preventing T cell anergy.
